A compound

Properties:
- Formula: C7H5BrO3
- Exact mass: 215.9422
- Mol weight: 217.0168

Reactions:
- 4-Hydroxybenzoate + NADPH + Bromide + Oxygen + 2 H+ <=> this compound + NADP+ + 2 H2O (R12015, EC 1.14.19.55)
- this compound + NADPH + Bromide + Oxygen + 2 H+ <=> 2,4-Dibromophenol + NADP+ + CO2 + 2 H2O (R12016, EC 1.14.19.55)

This compound is 3-Bromo-4-hydroxybenzoate.
KEGG compound C21850

Cross-references:
- PDB-CCD: QSB[PDBj]
